9-(2-hydroxy-3-nonyl)adenine
Mus musculus, Comparative Toxicogenomics Database, MeSH C010192

Effects on cell and tissue processes:
- 9-(2-hydroxy-3-nonyl)adenine promotes the reaction [Hydrogen Peroxide results in increased autophagosome], in Coronary Vessels, Muscle Cells (PMID 24912985)
- 9-(2-hydroxy-3-nonyl)adenine promotes the reaction [NOX1 protein results in increased autophagosome], in Coronary Vessels, Muscle Cells (PMID 24912985)
- 9-(2-hydroxy-3-nonyl)adenine inhibits the reaction [Glucose results in increased autophagosome maturation], in Coronary Vessels, Muscle Cells (PMID 24912985)
- 9-(2-hydroxy-3-nonyl)adenine inhibits the reaction [NOX1 protein results in increased autophagosome maturation], in Coronary Vessels, Muscle Cells (PMID 24912985)
- 9-(2-hydroxy-3-nonyl)adenine affects cGMP biosynthetic process, in Thalamus, Ventral Thalamic Nuclei (PMID 17561940)
- diethylamine dinitric oxide adduct affects the reaction [9-(2-hydroxy-3-nonyl)adenine affects cGMP biosynthetic process], in Thalamus, Ventral Thalamic Nuclei (PMID 17561940)
- 9-(2-hydroxy-3-nonyl)adenine inhibits the reaction [Hydrogen Peroxide results in increased microtubule motor activity], in Coronary Vessels, Muscle Cells (PMID 24912985)
